PIN1
Organism: Homo sapiens
Identifier: Q13526
Protein name: Peptidyl-prolyl cis-trans isomerase NIMA-interacting 1

Regulation collected from pathway and interaction resources:
- DAPK1 (Death-associated protein kinase 1) inhibits PIN1 [PhosphoSite, REACH, RLIMS-P, SIGNOR, SPIKE, Sparser, dbPTM, iPTMnet; PMID 21497122, 25849135, 26387736, 21852138, 23633483, 24853415, 27618008, 29665256, 30442923, 32195254, 32258027, 32358852, 32448390, 32984322, 33979671, 35002518]
- MAP3K11 (Mitogen-activated protein kinase kinase kinase 11) activates PIN1 [PhosphoSite, REACH, SIGNOR, Sparser, iPTMnet; PMID 22566623, 25519816, 25766872, 27618008, 28018099, 28426725, 28617332, 31861908, 32258027, 32296699, 33045253, 34052323]
- PLK1 (Serine/threonine-protein kinase PLK1) activates PIN1 [HINT, HPRD, InnateDB, Lit-BM-17, PhosphoNetworks, PhosphoPoint, PhosphoSite, REACH, RLIMS-P, SIGNOR, SPIKE, Sparser, Wang, iPTMnet, phosphoELM; PMID 10037602, 16118204, 18062707, 9499405, 22926167, 23633483, 25070718, 25766872, 27618008, 31795496, 32195254, 16713569]
- PPP2CA (Serine/threonine-protein phosphatase 2A catalytic subunit alpha isoform) acts on PIN1 [ACSN, Wang; PMID 10026142, 10995457, 16680151, 18042541, 18559511, 19131971]
- PPP2R5A (Serine/threonine-protein phosphatase 2A 56 kDa regulatory subunit alpha isoform) acts on PIN1 [ACSN, Wang; PMID 10026142, 10995457, 16680151, 18042541, 18559511, 19131971]
- PRKACA (cAMP-dependent protein kinase catalytic subunit alpha) inhibits PIN1 [PhosphoPoint, PhosphoSite, SIGNOR, iPTMnet, phosphoELM; PMID 10037602, 11723108, 21714498, 22926167, 23090969]
- AURKA (Aurora kinase A) inhibits PIN1 [PhosphoPoint, PhosphoSite, RLIMS-P, SIGNOR, Sparser, iPTMnet, phosphoELM; PMID 23970419, 32195254, 33807199]
- CSNK2A1 (Casein kinase II subunit alpha) acts on PIN1 [HPRD, InnateDB, PhosphoPoint, SPIKE; PMID 11940573, 12396231, 16713569]
- MAP3K8 (Mitogen-activated protein kinase kinase kinase 8) acts on PIN1 [IntAct, Lit-BM-17, Sparser, iPTMnet; PMID 24265246, 25723737, 27618008]
- PKMYT1 (Membrane-associated tyrosine- and threonine-specific cdc2-inhibitory kinase) acts on PIN1 [HINT, HPRD, Lit-BM-17, PhosphoPoint, SPIKE; PMID 10504341, 9499405, 16713569]
- RAF1 (RAF proto-oncogene serine/threonine-protein kinase) acts on PIN1 [HINT, HPRD, InnateDB, PhosphoPoint; PMID 15664191, 20179103, 20179161]
- CDK1 (Cyclin-dependent kinase 1) acts on PIN1 [HPRD, PhosphoPoint, SPIKE; PMID 11774038, 16713569]
- CSNK2A2 (Casein kinase II subunit alpha') acts on PIN1 [HPRD, PhosphoPoint, SPIKE; PMID 11940573, 16713569]
- ATM (Serine-protein kinase ATM) acts on PIN1 [SPIKE; PMID 17525332]
- CDK9 (Cyclin-dependent kinase 9) acts on PIN1 [HPRD, PhosphoPoint; PMID 11575923]
- MAPK8 (Mitogen-activated protein kinase 8) activates PIN1 [PhosphoSite, SIGNOR; PMID 34048060]
- MAPK9 (Mitogen-activated protein kinase 9) activates PIN1 [PhosphoSite, SIGNOR; PMID 34048060]
- PTPN12 (Tyrosine-protein phosphatase non-receptor type 12) activates PIN1 [SPIKE; PMID 21876001]
- STIL (SCL-interrupting locus protein) activates PIN1 [HPRD, SIGNOR; PMID 16024801]
- Signalling regulators without a cited paper, each acts on PIN1: AURKB [PhosphoPoint]; PRKX, PRKY [PhosphoSite, phosphoELM]
- Signalling regulators without a cited paper, each activates PIN1: IGF1 [Wang]
- Signalling regulators without a cited paper, each inhibits PIN1: MAPK1, MAPK3 [Wang]
- E2F1 (Transcription factor E2F1) induces transcription of PIN1 [ExTRI, GEREDB, NTNU.Curated, TRRUST, DoRothEA confidence D; PMID 20376080, 20922712]
- AR (Androgen receptor) regulates transcription of PIN1 [DoRothEA-reviews, DoRothEA confidence A; PMID 17721441]
- CEBPA (CCAAT/enhancer-binding protein alpha) induces transcription of PIN1 [ExTRI, NTNU.Curated; PMID 20376080]
- NOTCH1 (Neurogenic locus notch homolog protein 1) induces transcription of PIN1 [SIGNOR; PMID 19151708]
- SMAD2 (SMAD family member 2) induces transcription of PIN1 [GOA; PMID 24964035]
- SMAD3 (SMAD family member 3) induces transcription of PIN1 [GOA; PMID 24964035]
- hsa-miR-140 targets the mRNA of PIN1 [miRTarBase; PMID 26150353, 28383568]
- hsa-miR-200b-3p targets the mRNA of PIN1 [miRTarBase; PMID 24072701]
- hsa-miR-200c targets the mRNA of PIN1 [miRTarBase; PMID 24786790]
- hsa-miR-296 targets the mRNA of PIN1 [miRTarBase; PMID 24915000]
- Small molecules without a cited paper, each acts on PIN1: 60838 [CancerDrugsDB]
- Phosphorylation at Ser16 by AURKA [PhosphoSite, RLIMS-P, SIGNOR, Sparser, phosphoELM; PMID 23970419, 32195254, 33807199]; PRKACA [PhosphoSite, SIGNOR, phosphoELM; PMID 11723108]; PRKX [PhosphoSite, phosphoELM]; PRKY [PhosphoSite, phosphoELM]
- Phosphorylation at Ser65 by PLK1 [KEA, PhosphoNetworks, PhosphoSite, REACH, RLIMS-P, SIGNOR, Sparser, phosphoELM; PMID 16118204, 22926167, 23633483, 25070718, 25766872, 27618008, 31795496, 32195254]
- Phosphorylation at Ser71 by DAPK1 [PhosphoSite, REACH, RLIMS-P, SIGNOR, Sparser, dbPTM; PMID 21497122, 21852138, 23633483, 24853415, 26387736, 27618008, 29665256, 30442923, 32195254, 32258027, 32358852, 32448390, 32984322, 33979671, 35002518]; PRKACA [PhosphoSite]
- Phosphorylation at Ser115 by MAPK8 [PhosphoSite, SIGNOR; PMID 34048060]; MAPK9 [PhosphoSite, SIGNOR; PMID 34048060]
- Phosphorylation at Ser138 by MAP3K11 [PhosphoSite, REACH, SIGNOR, Sparser; PMID 22566623, 25519816, 25766872, 27618008, 28018099, 28426725, 28617332, 31861908, 32258027, 32296699, 33045253, 34052323]
- Binding partners, no direction known: AATF [InnateDB, LMPID; PMID 17468107]; ABI2 [HuRI, IntAct; PMID 25416956, 29892012]; AKT1 [ELM, LMPID; PMID 19448664]; ANKRD40 [HuRI, IntAct; PMID 25416956, 32296183]; BCL2 [HPRD, SPIKE; PMID 11988841, 16713569, 17828269]; CCDC184 [HuRI, IntAct; PMID 25416956, 32296183]; CCNE1 [HPRD, SPIKE; PMID 16223725, 17145710]; CDC25C [HINT, HPRD, InnateDB, Lit-BM-17, SPIKE; PMID 10037602, 9499405, 9482729, 16713569]; CDC27 [HINT, HPRD, InnateDB, Lit-BM-17, SPIKE; PMID 10037602, 9499405, 16713569]; CDKN1B [ELM, InnateDB, LMPID; PMID 19584057]; CEP76 [HuRI, IntAct; PMID 25416956, 32296183]; CHPF [HPRD, SPIKE; PMID 16169070]; CNKSR1 [HuRI, IntAct; PMID 25416956, 32296183]; CPEB1 [HINT, Lit-BM-17; PMID 26456073]; CSNK2B [HPRD, SPIKE; PMID 11940573, 16713569]; DAB2 [HPRD, InnateDB, SPIKE; PMID 12881709, 16713569]; DAXX [ELM, InnateDB, LMPID; PMID 17938171]; DDX24 [HPRD, SPIKE; PMID 16169070, 16713569]; EPS8 [Cui2007, Wang]; ETV6 [HINT, HuRI, IntAct; PMID 16055720, 33961781, 32296183]; FOS [HINT, HuRI; PMID 16123044]; FOXP2 [HuRI, IntAct; PMID 25416956, 32296183]; GGA2 [HPRD, SPIKE; PMID 16189514, 16713569]; GLI1 [HINT, HuRI; PMID 28167297]; GPAA1 [HPRD, SPIKE; PMID 16169070, 16713569]; GSK3B [InnateDB, Wang; PMID 22184106]; HEXIM2 [HuRI, IntAct; PMID 25416956, 32296183]; HNRNPC [HPRD, SPIKE; PMID 16189514, 16713569]; HNRNPD [HINT, InnateDB; PMID 16273101, 17082615]; IKZF3 [HuRI, IntAct; PMID 25416956, 32296183]
- Binding partners, no direction known: IRAK1 [InnateDB, IntAct; PMID 21743479]; KIF20B [HPRD, LMPID, SPIKE; PMID 11470801, 16713569]; KLHL20 [HPRD, SPIKE; PMID 16169070, 16713569]; KRT31 [HuRI, IntAct; PMID 25416956, 32296183]; KRT38 [HuRI, IntAct; PMID 25416956, 32296183]; KRTAP10-7 [HuRI, IntAct; PMID 25416956, 32296183]; LEPR [HPRD, SPIKE; PMID 16169070, 16713569]; MDFI [HPRD, HuRI, IntAct, SPIKE; PMID 16189514, 25416956, 32296183, 16713569]; MTFR1 [HPRD, SPIKE; PMID 16169070, 17145710]; MYT1 [HINT, InnateDB, SPIKE, Wang; PMID 10504341, 9499405, 16713569]; NAB2 [HuRI, IntAct; PMID 25416956, 32296183]; NCOA3 [HPRD, InnateDB, Lit-BM-17; PMID 16227615]; NEK6 [HPRD, LMPID, SPIKE; PMID 16476580, 17145710]; NFATC2 [HPRD, SPIKE; PMID 11356192, 16713569]; NONO [HINT, HPRD, IntAct, SPIKE; PMID 15701524, 16055720, 16189514, 25416956, 16713569]; NUP62 [HuRI, IntAct; PMID 25416956, 32296183]; PBX1 [HuRI, SPIKE; PMID 16713569]; PIN1 [HINT, NetPath; PMID 19729306, 19969456, 20207139, 25091930, 30093655, 35089030, 8606777, 11533658]; PML [BioGRID, HINT, LMPID; PMID 24586174, 20100838, 21840486, 18039859]; POLR2A [HINT, HPRD, SPIKE; PMID 10393805, 10932246, 16713569]; POU5F1 [ELM, LMPID; PMID 21296877]; PPARG [ELM, LMPID; PMID 19996102]; PTOV1 [HPRD, SPIKE; PMID 16169070, 16713569]; PTPN1 [HPRD, SPIKE; PMID 9499405, 16713569]; RAB4A [HPRD, SPIKE; PMID 10888662, 16713569]; RAI1 [HPRD, IntAct, SPIKE; PMID 16189514, 25416956, 16713569]; RBBP8 [HPRD, SPIKE; PMID 16189514, 16713569]; RBPMS [HPRD, IntAct, SPIKE; PMID 16189514, 25416956, 16713569]; SMAD2 [HINT, InnateDB; PMID 19122240, 19920136, 21685363]; SMAD3 [HINT, InnateDB, LMPID, Lit-BM-17; PMID 19122240, 19920136, 21685363, 21988832]
- Binding partners, no direction known: SNCAIP [InnateDB, LMPID; PMID 16365047]; SOCS3 [HPRD, SPIKE; PMID 16169070, 16713569]; SP140 [IntAct, Lit-BM-17; PMID 24267382]; SSBP3 [HuRI, IntAct; PMID 25416956, 32296183]; SSBP4 [HuRI, IntAct; PMID 21516116, 32296183]; SULT4A1 [ELM, LMPID, Lit-BM-17; PMID 19439498, 20920535]; SUPT5H [HINT, HPRD, HuRI, IntAct, Lit-BM-17, SPIKE; PMID 11575923, 21988832, 32296183, 16713569]; TNIP1 [HuRI, IntAct; PMID 21988832, 25416956, 32296183]; TOP2A [HPRD, InnateDB, SPIKE; PMID 11940573, 16713569, 19377505]; TP63 [HINT, HuRI; PMID 21741598]; TRAF2 [HPRD, HuRI, IntAct, SPIKE; PMID 16189514, 25416956, 32296183, 16713569]; TSC22D4 [HPRD, HuRI, IntAct, SPIKE; PMID 16189514, 25416956, 32296183, 16713569]; UBQLN4 [HPRD, SPIKE; PMID 16713569]; WEE1 [HINT, Lit-BM-17; PMID 18062707, 9499405]; ZBTB9 [HuRI, IntAct; PMID 25416956, 32296183]; ZCCHC10 [HPRD, SPIKE; PMID 16169070, 16713569]; ZMIZ2 [HPRD, HuRI, IntAct, SPIKE; PMID 16189514, 25416956]; ZNF446 [HuRI, IntAct; PMID 25416956, 32296183]

Intercellular roles and location: intracellular
NetPath pathways: Wnt